Cend1 (MGI:MGI:1929898)
Organism: Mus musculus
Type: Gene Ontology causal activity model

Annotated activities:
- Cend1 acts causally upstream of or within adult walking behavior [mutant phenotype: PMID 20153830]
- Cend1 acts causally upstream of or within negative regulation of cerebellar granule cell precursor proliferation [mutant phenotype: PMID 20153830]
- Cend1 acts causally upstream of or within radial glia guided migration of cerebellar granule cell [mutant phenotype: PMID 20153830]
- Cend1 acts causally upstream of or within cerebellar Purkinje cell differentiation [mutant phenotype: PMID 20153830]
- Cend1 acts causally upstream of or within cerebellar granular layer maturation [mutant phenotype: PMID 20153830]